1-phosphatidylinositol-3-phosphate 5-kinase (gene PIKFYVE, UniProt Q9Y2I7, HMDBP01276, locus 2q34); also called FYVE finger-containing phosphoinositide kinase, PIKfyve, PIPkin-III, Phosphatidylinositol-3-phosphate 5-kinase, Phosphatidylinositol-3-phosphate 5-kinase type III, Type III PIP kinase

Organism: Homo sapiens
EC: 2.7.1.150, 2.7.11.1
Location: Endosome membrane
General function: Involved in protein binding
Specific function: The PI(3,5)P2 regulatory complex regulates both the synthesis and turnover of phosphatidylinositol-3,5-bisphosphate (PtdIns(3,5)P2). Catalyzes the phosphorylation of phosphatidylinositol-3-phosphate on the fifth hydroxyl of the myo- inositol ring, to form phosphatidylinositol-3,5-bisphosphate. Required for endocytic-vacuolar pathway and nuclear migration. Plays a role in the biogenesis of endosome carrier vesicles (ECV)/ multivesicular bodies (MVB) transport intermediates from early endosomes
Domains: PIP5K (PF01504), Cpn60_TCP1 (PF00118), DEP (PF00610), FYVE (PF01363)

Associated metabolites:
Adenosine triphosphate; ADP; PI(3,5)P2

Pathways:
Inositol phosphate metabolism (map00562); Joubert syndrome (SMP00582); Phosphatidylinositol Phosphate Metabolism (SMP00463)

Gene Ontology:
Function: cation binding; lipid kinase activity; phosphatidylinositol phosphate kinase activity; protein binding; atp binding; adenyl ribonucleotide binding; adenyl nucleotide binding; purine nucleoside binding; nucleoside binding; kinase activity; transferase activity, transferring phosphorus-containing groups; transferase activity; zinc ion binding; transition metal ion binding; ion binding; catalytic activity; binding; metal ion binding
Process: phosphatidylinositol metabolic process; phosphoinositide metabolic process; glycerophospholipid metabolic process; cellular protein metabolic process; protein metabolic process; signaling pathway; signaling; intracellular signaling pathway; macromolecule metabolic process; phospholipid metabolic process; organophosphate metabolic process; metabolic process

References:
PMID 14702039, PMID 15815621, PMID 15592455, PMID 18669648, PMID 19690332, PMID 18691976, PMID 19369195, PMID 17081983, PMID 19413330, PMID 15144186, PMID 10231032, PMID 11706043, PMID 17556371, PMID 18950639, PMID 15902656